A compound

Properties
* Formula: C19H24N2OS
* Exact mass: 328.1609
* Mol weight: 328.47

This compound is Methotrimeprazine.
KEGG compound C07192
Also called: Levomepromazine

Comment
* Same as: D00403

Cross-references
* CAS: 60-99-1
* PubChem: 9401
* ChEBI: 6838
* NIKKAJI: J76.892H
